endoplasmic reticulum aminopeptidase 2
KEGG ortholog K13723
Symbol: ERAP2
EC: 3.4.11.-

Functional classification
* KEGG Orthology (KO) > Brite Hierarchies > Protein families: metabolism > Peptidases and inhibitors
* Peptidases and inhibitors > Metallo peptidases > Family M1

Genes in model organisms
* Homo sapiens (human): ERAP2
* Danio rerio (zebrafish): erap2

References
* Tanioka T et al. Human leukocyte-derived arginine aminopeptidase. The third member of the oxytocinase subfamily of aminopeptidases. J Biol Chem 278:32275-83 (2003) PMID:12799365
